iJN678: Pyrimidine metabolism
Organism: Synechocystis sp. PCC 6803
27 reactions and 19 genes.

reaction | equation | compartment | EC | gene rule | PMID
CBPS: Carbamoyl-phosphate synthase (glutamine-hydrolysing) | 2 ATP + L-Glutamine + H2O + Bicarbonate => 2 ADP + Carbamoyl phosphate + L-Glutamate + 2 H+ + Phosphate | cytosol | 6.3.5.5 | carB and carA | -
ASPCT: Aspartate carbamoyltransferase | L-Aspartate + Carbamoyl phosphate => N-Carbamoyl-L-aspartate + H+ + Phosphate | cytosol | 2.1.3.2 | pyrB | -
DHORTS: Dihydroorotase | (S)-Dihydroorotate + H2O <=> N-Carbamoyl-L-aspartate + H+ | cytosol | 3.5.2.3 | pyrC or pyrC | -
CSND: Cytosine deaminase | Cytosine + H2O + H+ => Ammonium + Uracil | cytosol | 3.5.4.1 | codA | -
UPPRT: Uracil phosphoribosyltransferase | 5-Phospho-alpha-D-ribose 1-diphosphate + Uracil => Diphosphate + UMP | cytosol | 2.4.2.9 | upp or pyrR | -
UMPK: UMP kinase | ATP + UMP <=> ADP + UDP | cytosol | 2.7.4.4, 2.7.4.22, 2.7.4.14 | panC_kcy | -
CYTK1: Cytidylate kinase (CMP) | ATP + CMP <=> ADP + CDP | cytosol | 2.7.4.25, 2.7.4.14 | panC_kcy | -
NDPK3: Nucleoside-diphosphate kinase (ATP:CDP) | ATP + CDP <=> ADP + CTP | cytosol | 2.7.4.6 | ndkR | -
DCTPD2: DCTP deaminase | CTP + H2O + H+ => Ammonium + UTP | cytosol | 3.5.4.13 | sll1258 | -
CTPS1: CTP synthase  NH3 | ATP + Ammonium + UTP => ADP + CTP + 2 H+ + Phosphate | cytosol | 6.3.4.2 | pyrG | -
CTPS2: CTP synthase (glutamine) | ATP + L-Glutamine + H2O + UTP => ADP + CTP + L-Glutamate + 2 H+ + Phosphate | cytosol | 6.3.4.2 | pyrG | -
NDPK2: Nucleoside-diphosphate kinase (ATP:UDP) | ATP + UDP <=> ADP + UTP | cytosol | 2.7.4.6 | ndkR | -
RNDR3: Ribonucleoside-diphosphate reductase (CDP) | CDP + Reduced thioredoxin => DCDP + H2O + Oxidized thioredoxin | cytosol | 1.17.4.1 | nrdA and slr0591 | -
NDPK7: Nucleoside-diphosphate kinase (ATP:dCDP) | ATP + DCDP <=> ADP + DCTP | cytosol | 2.7.4.6 | ndkR | -
DCTPD: DCTP deaminase | DCTP + H2O + H+ => DUTP + Ammonium | cytosol | 3.5.4.13 | sll1258 | -
NDPK6: Nucleoside-diphosphate kinase (ATP:dUDP) | ATP + DUDP <=> ADP + DUTP | cytosol | 2.7.4.6 | ndkR | -
TRDR: Thioredoxin reductase (NADPH) | H+ + NADPH + Oxidized thioredoxin => NADP+ + Reduced thioredoxin | cytosol | 1.8.1.9, 1.6.4.5 | slr0600 | -
RNDR4: Ribonucleoside-diphosphate reductase (UDP) | Reduced thioredoxin + UDP => DUDP + H2O + Oxidized thioredoxin | cytosol | 1.17.4.1 | nrdA and slr0591 | -
URIDK2r: Uridylate kinase (dUMP) | ATP + DUMP <=> ADP + DUDP | cytosol | 2.7.4.13, 2.7.4.4, 2.7.4.9 | slr0379 | -
DHORDi: Dihydoorotic acid dehydrogenase  irreversible | (S)-Dihydroorotate + O2 <=> Hydrogen peroxide + Orotate | cytosol | 1.3.99.11 | pyrD | -
ORPT: Orotate phosphoribosyltransferase | Orotidine 5'-phosphate + Diphosphate <=> Orotate + 5-Phospho-alpha-D-ribose 1-diphosphate | cytosol | 2.4.2.10 | umpS | -
OMPDC: Orotidine-5'-phosphate decarboxylase | H+ + Orotidine 5'-phosphate => CO2 + UMP | cytosol | 4.1.1.23 | pyrF | -
PUNP1: Purine-nucleoside phosphorylase (Adenosine) | Adenosine + Phosphate <=> Adenine + Alpha-D-Ribose 1-phosphate | cytosol | 2.4.2.1 | - | -
TMDK1: Thymidine kinase (ATP:thymidine) | ATP + Thymidine => ADP + DTMP + H+ | cytosol | 2.7.1.145, 2.7.1.21 | slr0379 | -
DTMPK: DTMP kinase | ATP + DTMP <=> ADP + DTDP | cytosol | 2.7.4.13, 2.7.4.12, 2.7.4.9 | slr0379 | -
NDPK4: Nucleoside-diphosphate kinase (ATP:dTDP) | ATP + DTDP <=> ADP + DTTP | cytosol | 2.7.4.6 | ndkR | -
TMDS: Thymidylate synthase | DUMP + 5,10-Methylenetetrahydrofolate => 7,8-Dihydrofolate + DTMP | cytosol | 2.1.1.45 | sll1635 | -